Relations of Homo sapiens L-serine zwitterion in HumanCyc, through Pathway Commons
Pathway Commons derived these pairs by rule from the database's reactions. Any PMIDs belong to those reactions, and may not test the pair.

L-serine zwitterion is used to produce 3-hydroxypyruvate; D-serine zwitterion; L-alanine zwitterion; L-seryl-AMP(1-); ammonium; pyruvate [PMID 11054547, 12393813, 15536068, 20106978, 24795622].
L-serine zwitterion reacts with pyruvate.